Equation: 4-O-beta-D-mannopyranosyl-N-acetyl-D-glucosamine + phosphate = alpha-D-mannose 1-phosphate + N-acetyl-D-glucosamine
Left side:
- 4-O-beta-D-mannopyranosyl-N-acetyl-D-glucosamine [β-D-Manp-(1→4)-D-GlcpNAc]: CHEBI:76821; formula C14H25NO11, charge 0; SMILES CC(=O)N[C@H]1C(O)O[C@H](CO)[C@@H](O[C@@H]2O[C@H](CO)[C@@H](O)[C@H](O)[C@@H]2O)[C@@H]1O
- phosphate [hydrogenphosphate]: CHEBI:43474; formula HO4P, charge -2; SMILES O=P([O-])([O-])O
Right side:
- alpha-D-mannose 1-phosphate [α-D-mannose 1-phosphate(2−)]: CHEBI:58409; formula C6H11O9P, charge -2; SMILES O=P([O-])([O-])O[C@H]1O[C@H](CO)[C@@H](O)[C@H](O)[C@@H]1O
- N-acetyl-D-glucosamine: CHEBI:506227; formula C8H15NO6, charge 0; SMILES CC(=O)N[C@H]1C(O)O[C@H](CO)[C@@H](O)[C@@H]1O
Reaction SMILES (left to right): CC(=O)N[C@H]1C(O)O[C@H](CO)[C@@H](O[C@@H]2O[C@H](CO)[C@@H](O)[C@H](O)[C@@H]2O)[C@@H]1O.O=P([O-])([O-])O>>O=P([O-])([O-])O[C@H]1O[C@H](CO)[C@@H](O)[C@H](O)[C@@H]1O.CC(=O)N[C@H]1C(O)O[C@H](CO)[C@@H](O)[C@@H]1O
Status: approved, chemically balanced.

Enzymes curated in Swiss-Prot (1 proteins, 1 organisms):
- Bacteroides thetaiotaomicron (strain ATCC 29148 / DSM 2079 / JCM 5827 / CCUG 10774 / NCTC 10582 / VPI-5482 / E50): BT_1033 (Q8A8Y4; experimental; PMID:23943617)

Literature: PMID:23943617

Enzyme classification: EC 2.4.1.320, 1,4-beta-mannosyl-N-acetylglucosamine phosphorylase
Cross-references: KEGG R10829; MetaCyc RXN-15203
Rhea entry RHEA:13145.
